2q37 copy number variation syndrome (part 2 of 2)
Organism: Homo sapiens. WikiPathways WP5224.
Classified as: chromosomal duplication syndrome; disease of mental health; chromosome 2q37 deletion syndrome; disease pathway; chromosomal deletion syndrome

- Rozen S et al. (2015) CSNAP Is a Stoichiometric Subunit of the COP9 Signalosome. Cell Rep. PMID 26456823
- Burckhardt CJ et al. (2021) SH3BP4 promotes neuropilin-1 and α5-integrin endocytosis and is inhibited by Akt. Dev Cell. PMID 33761321
- Li Y et al. (2017) Autophagy impairment mediated by S-nitrosation of ATG4B leads to neurotoxicity in response to hyperglycemia. Autophagy. PMID 28633005
- Hori T et al. (1999) Covalent modification of all members of human cullin family proteins by NEDD8. Oncogene. PMID 10597293
- Kirov G et al. (2014) The penetrance of copy number variations for schizophrenia and developmental delay. Biol Psychiatry. PMID 23992924
- Robert C et al. (2014) Anti-programmed-death-receptor-1 treatment with pembrolizumab in ipilimumab-refractory advanced melanoma: a randomised dose-comparison cohort of a phase 1 trial. Lancet. PMID 25034862
- Pengo N et al. (2018) Identification of Kinases and Phosphatases That Regulate ATG4B Activity by siRNA and Small Molecule Screening in Cells. Front Cell Dev Biol. PMID 30443548
- Makeyeva Y et al. (2020) Immunocytochemical Localization of Olfactory-signaling Molecules in Human and Rat Spermatozoa. J Histochem Cytochem. PMID 32603211
- Ishibashi K et al. (2021) The role of mammalian superaquaporins inside the cell: An update. Biochim Biophys Acta Biomembr. PMID 33811846
- Johansson AL et al. (2012) Biochemical discrimination between selenium and sulfur 2: mechanistic investigation of the selenium specificity of human selenocysteine lyase. PLoS One. PMID 22291978
- Stenmark H (2009) Rab GTPases as coordinators of vesicle traffic. Nat Rev Mol Cell Biol. PMID 19603039
- Lépine J et al. (2004) Specificity and regioselectivity of the conjugation of estradiol, estrone, and their catecholestrogen and methoxyestrogen metabolites by human uridine diphospho-glucuronosyltransferases expressed in endometrium. J Clin Endocrinol Metab. PMID 15472229
- Reed AL et al. (1998) Molecular cloning and characterization of a transcription regulator with homology to GC-binding factor. J Biol Chem. PMID 9705290
- Kauffman KJ et al. (2018) Delipidation of mammalian Atg8-family proteins by each of the four ATG4 proteases. Autophagy. PMID 29458288
- Hanudel MR et al. (2018) Levels of the erythropoietin-responsive hormone erythroferrone in mice and humans with chronic kidney disease. Haematologica. PMID 29419424
- Chengxiao Z et al. (2015) Biological function and molecular mechanism of Twist2. Yi Chuan. PMID 25608809
- Wang J et al. (2006) Kynurenic acid as a ligand for orphan G protein-coupled receptor GPR35. J Biol Chem. PMID 16754668
- Horita S et al. (2016) High-resolution crystal structure of the therapeutic antibody pembrolizumab bound to the human PD-1. Sci Rep. PMID 27734966
- Sato M et al. (2013) Evaluations of the selectivities of the diacylglycerol kinase inhibitors R59022 and R59949 amongdiacylglycerol kinase isozymes using a new non-radioactive assay method. Pharmacology. PMID 23949095
- Chamorro-Jorganes A et al. (2014) Autoregulation of glypican-1 by intronic microRNA-149 fine tunes the angiogenic response to FGF2 in human endothelial cells. J Cell Sci. PMID 24463821
- Hummel JJA et al. (2021) Specific KIF1A-adaptor interactions control selective cargo recognition. J Cell Biol. PMID 34287616
- Einsele-Scholz S et al. (2016) Bok is a genuine multi-BH-domain protein that triggers apoptosis in the absence of Bax and Bak. J Cell Sci. PMID 27076518
- Kuehl GE et al. (2006) Glucuronidation of the aspirin metabolite salicylic acid by expressed UDP-glucuronosyltransferases and human liver microsomes. Drug Metab Dispos. PMID 16258079
- Huang T et al. (2017) MST4 Phosphorylation of ATG4B Regulates Autophagic Activity, Tumorigenicity, and Radioresistance in Glioblastoma. Cancer Cell. PMID 29232556
- Marchese A et al. (1995) Cloning and chromosomal mapping of three novel genes, GPR9, GPR10, and GPR14, encoding receptors related to interleukin 8, neuropeptide Y, and somatostatin receptors. Genomics. PMID 8666380
- Kuo YC et al. (2015) SEPT12 orchestrates the formation of mammalian sperm annulus by organizing core octameric complexes with other SEPT proteins. J Cell Sci. PMID 25588830
- Spåhr H et al. (2012) Structure of the human MTERF4-NSUN4 protein complex that regulates mitochondrial ribosome biogenesis. Proc Natl Acad Sci U S A. PMID 22949673
- Daher R et al. (1992) Characterization of selenocysteine lyase in human tissues and its relationship to tissue selenium concentrations. J Trace Elem Electrolytes Health Dis. PMID 1483038
- Takahashi T et al. (1999) Plexin-neuropilin-1 complexes form functional semaphorin-3A receptors. Cell. PMID 10520994
- Struys EA et al. (2005) Mutations in phenotypically mild D-2-hydroxyglutaric aciduria. Ann Neurol. PMID 16037974
- Kendall KM et al. (2017) Cognitive Performance Among Carriers of Pathogenic Copy Number Variants: Analysis of 152,000 UK Biobank Subjects. Biol Psychiatry. PMID 27773354
- Gkika D et al. (2015) TRP channel-associated factors are a novel protein family that regulates TRPM8 trafficking and activity. J Cell Biol. PMID 25559186
- Bosc D et al. (2018) A new quinoline-based chemical probe inhibits the autophagy-related cysteine protease ATG4B. Sci Rep. PMID 30076329
- Yagita K et al. (2002) Nucleocytoplasmic shuttling and mCRY-dependent inhibition of ubiquitylation of the mPER2 clock protein. EMBO J. PMID 11889036
- Haliloglu G et al. (2009) Peripheral neuropathy in a patient with D-2-hydroxyglutaric aciduria. J Inherit Metab Dis. PMID 19169842
- Agrotis A et al. (2019) Redundancy of human ATG4 protease isoforms in autophagy and LC3/GABARAP processing revealed in cells. Autophagy. PMID 30661429
- Lao L et al. (2016) Secreted Phosphoprotein 24 kD Inhibits Growth of Human Prostate Cancer Cells Stimulated by BMP-2. Anticancer Res. PMID 27793899
- Su G et al. (2006) Glypican-1 is frequently overexpressed in human gliomas and enhances FGF-2 signaling in glioma cells. Am J Pathol. PMID 16723715
- Burns JM et al. (2006) A novel chemokine receptor for SDF-1 and I-TAC involved in cell survival, cell adhesion, and tumor development. J Exp Med. PMID 16940167
- Greenbaum MP et al. (2011) Germ cell intercellular bridges. Cold Spring Harb Perspect Biol. PMID 21669984
- Groisman R et al. (2003) The ubiquitin ligase activity in the DDB2 and CSA complexes is differentially regulated by the COP9 signalosome in response to DNA damage. Cell. PMID 12732143
- van Blitterswijk WJ et al. (2000) Properties and functions of diacylglycerol kinases. Cell Signal. PMID 11080611
- Petroski MD et al. (2005) Function and regulation of cullin-RING ubiquitin ligases. Nat Rev Mol Cell Biol. PMID 15688063
- Shiozaki K et al. (2011) Regulation of sialyl Lewis antigen expression in colon cancer cells by sialidase NEU4. J Biol Chem. PMID 21521691
- Durgan J et al. (2021) Non-canonical autophagy drives alternative ATG8 conjugation to phosphatidylserine. Mol Cell. PMID 33909989
- Nagashima K et al. (2002) Melanophilin directly links Rab27a and myosin Va through its distinct coiled-coil regions. FEBS Lett. PMID 12062444
- Arrington DD et al. (2006) Calpain 10: a mitochondrial calpain and its role in calcium-induced mitochondrial dysfunction. Am J Physiol Cell Physiol. PMID 16790502
- da Silva Xavier G et al. (2011) Per-arnt-sim (PAS) domain-containing protein kinase is downregulated in human islets in type 2 diabetes and regulates glucagon secretion. Diabetologia. PMID 21181396
- Satoo K et al. (2009) The structure of Atg4B-LC3 complex reveals the mechanism of LC3 processing and delipidation during autophagy. EMBO J. PMID 19322194
- Guo J et al. (2021) ANO7: Insights into topology, function, and potential applications as a biomarker and immunotherapy target. Tissue Cell. PMID 33940566
- Takegahara N et al. (2010) Integral roles of a guanine nucleotide exchange factor, FARP2, in osteoclast podosome rearrangements. FASEB J. PMID 20702777
- Rümenapp U et al. (1999) Rho-specific binding and guanine nucleotide exchange catalysis by KIAA0380, a dbl family member. FEBS Lett. PMID 10526156
- Seyrantepe V et al. (2004) Neu4, a novel human lysosomal lumen sialidase, confers normal phenotype to sialidosis and galactosialidosis cells. J Biol Chem. PMID 15213228
- Tian H et al. (2015) A carboxy terminal BMP/TGF-β binding site in secreted phosphoprotein 24 kD independently affects BMP-2 activity. J Cell Biochem. PMID 25418420
- Topalian SL et al. (2012) Safety, activity, and immune correlates of anti-PD-1 antibody in cancer. N Engl J Med. PMID 22658127
- Helaakoski T et al. (1989) Molecular cloning of the alpha-subunit of human prolyl 4-hydroxylase: the complete cDNA-derived amino acid sequence and evidence for alternative splicing of RNA transcripts. Proc Natl Acad Sci U S A. PMID 2543975
- Bidaux G et al. (2012) Regulation of activity of transient receptor potential melastatin 8 (TRPM8) channel by its short isoforms. J Biol Chem. PMID 22128173
- Ceulemans H et al. (2002) Binding of the concave surface of the Sds22 superhelix to the alpha 4/alpha 5/alpha 6-triangle of protein phosphatase-1. J Biol Chem. PMID 12226088
- Yang YD et al. (2008) TMEM16A confers receptor-activated calcium-dependent chloride conductance. Nature. PMID 18724360
- Sugawara K et al. (2005) Structural basis for the specificity and catalysis of human Atg4B responsible for mammalian autophagy. J Biol Chem. PMID 16183633
- Murray SS et al. (2015) The bone matrix protein secreted phosphoprotein 24 kD (Spp24): bone metabolism regulator and starting material for biotherapeutic materials. Histol Histopathol. PMID 25339413
- Sueda R et al. (2020) Regulation of active and quiescent somatic stem cells by Notch signaling. Dev Growth Differ. PMID 31489617
- Ling L et al. (2000) MIP-T3, a novel protein linking tumor necrosis factor receptor-associated factor 3 to the microtubule network. J Biol Chem. PMID 10791955
- Yakovlev AG et al. (2004) BOK and NOXA are essential mediators of p53-dependent apoptosis. J Biol Chem. PMID 15102863
- Jovancevic N et al. (2017) Deep Sequencing of the Human Retinae Reveals the Expression of Odorant Receptors. Front Cell Neurosci. PMID 28174521
- Zheng J et al. (2002) CAND1 binds to unneddylated CUL1 and regulates the formation of SCF ubiquitin E3 ligase complex. Mol Cell. PMID 12504026
- Berger KN et al. (2018) PD-1 pathway and its clinical application: A 20year journey after discovery of the complete human PD-1 gene. Gene. PMID 28951311
- Garcia-Gonzalo FR et al. (2011) A transition zone complex regulates mammalian ciliogenesis and ciliary membrane composition. Nat Genet. PMID 21725307
- Kabeya Y et al. (2004) LC3, GABARAP and GATE16 localize to autophagosomal membrane depending on form-II formation. J Cell Sci. PMID 15169837
- Tiainen P et al. (2008) Characterization of recombinant human prolyl 3-hydroxylase isoenzyme 2, an enzyme modifying the basement membrane collagen IV. J Biol Chem. PMID 18487197
- Hatakeyama S et al. (2003) U-box proteins as a new family of ubiquitin ligases. Biochem Biophys Res Commun. PMID 12646216
- Robert C et al. (2015) Nivolumab in previously untreated melanoma without BRAF mutation. N Engl J Med. PMID 25399552
- Skytte Rasmussen M et al. (2017) ATG4B contains a C-terminal LIR motif important for binding and efficient cleavage of mammalian orthologs of yeast Atg8. Autophagy. PMID 28287329
- Lalonde ME et al. (2013) Exchange of associated factors directs a switch in HBO1 acetyltransferase histone tail specificity. Genes Dev. PMID 24065767
- Wilson WA et al. (2005) Control of mammalian glycogen synthase by PAS kinase. Proc Natl Acad Sci U S A. PMID 16275910
- Dunleavy EM et al. (2009) HJURP is a cell-cycle-dependent maintenance and deposition factor of CENP-A at centromeres. Cell. PMID 19410545
- Harzenetter MD et al. (2002) Regulation and function of the CGRP receptor complex in human granulopoiesis. Exp Hematol. PMID 11937264
- Agrotis A et al. (2019) Human ATG4 autophagy proteases counteract attachment of ubiquitin-like LC3/GABARAP proteins to other cellular proteins. J Biol Chem. PMID 31315929
- De Simone G et al. (2020) Mycobacterial and Human Nitrobindins: Structure and Function. Antioxid Redox Signal. PMID 32295384
- Holubová M et al. (2018) Prolactin-releasing peptide improved leptin hypothalamic signaling in obese mice. J Mol Endocrinol. PMID 29233862
- Olt J et al. (2014) The actin-binding proteins eps8 and gelsolin have complementary roles in regulating the growth and stability of mechanosensory hair bundles of mammalian cochlear outer hair cells. PLoS One. PMID 24475274
- Gratton MO et al. (2003) Hes6 promotes cortical neurogenesis and inhibits Hes1 transcription repression activity by multiple mechanisms. Mol Cell Biol. PMID 12972610
- Talmud PJ et al. (2009) Gene-centric association signals for lipids and apolipoproteins identified via the HumanCVD BeadChip. Am J Hum Genet. PMID 19913121
- Sakane F et al. (2002) Alternative splicing of the human diacylglycerol kinase delta gene generates two isoforms differing in their expression patterns and in regulatory functions. J Biol Chem. PMID 12200442
- Bizet AA et al. (2015) Mutations in TRAF3IP1/IFT54 reveal a new role for IFT proteins in microtubule stabilization. Nat Commun. PMID 26487268
- Cámara Y et al. (2011) MTERF4 regulates translation by targeting the methyltransferase NSUN4 to the mammalian mitochondrial ribosome. Cell Metab. PMID 21531335
- Watanabe N et al. (2004) Glypican-1 as an Abeta binding HSPG in the human brain: its localization in DIG domains and possible roles in the pathogenesis of Alzheimer's disease. FASEB J. PMID 15084524
- Lee MS et al. (2000) Human Dermo-1 has attributes similar to twist in early bone development. Bone. PMID 11062344
- Preisinger C et al. (2004) YSK1 is activated by the Golgi matrix protein GM130 and plays a role in cell migration through its substrate 14-3-3zeta. J Cell Biol. PMID 15037601
- Yano T (2002) The energy-transducing NADH: quinone oxidoreductase,complex I. Mol Aspects Med. PMID 12231006
- Joseph TB et al. (2007) Disposition of flavonoids via enteric recycling: enzyme stability affects characterization of prunetin glucuronidation across species, organs, and UGT isoforms. Mol Pharm. PMID 18052087
- Honke K et al. (2001) Molecular cloning and characterization of a human beta-Gal-3'-sulfotransferase that acts on both type 1 and type 2 (Gal beta 1-3/1-4GlcNAc-R) oligosaccharides. J Biol Chem. PMID 11029462
- Naba A et al. (2014) Extracellular matrix signatures of human mammary carcinoma identify novel metastasis promoters. Elife. PMID 24618895
- Rose JE et al. (2010) Personalized smoking cessation: interactions between nicotine dose, dependence and quit-success genotype score. Mol Med. PMID 20379614
- Picard N et al. (2005) Identification of the UDP-glucuronosyltransferase isoforms involved in mycophenolic acid phase II metabolism. Drug Metab Dispos. PMID 15470161
- Miret JJ et al. (2002) Functional expression of heteromeric calcitonin gene-related peptide and adrenomedullin receptors in yeast. J Biol Chem. PMID 11733510
- Huang DT et al. (2009) E2-RING expansion of the NEDD8 cascade confers specificity to cullin modification. Mol Cell. PMID 19250909
- Deshaies RJ et al. (2009) RING domain E3 ubiquitin ligases. Annu Rev Biochem. PMID 19489725
- Kohda M et al. (2016) A Comprehensive Genomic Analysis Reveals the Genetic Landscape of Mitochondrial Respiratory Chain Complex Deficiencies. PLoS Genet. PMID 26741492
- Bech-Otschir D et al. (2001) COP9 signalosome-specific phosphorylation targets p53 to degradation by the ubiquitin system. EMBO J. PMID 11285227
- Mani K et al. (2003) Prion, amyloid beta-derived Cu(II) ions, or free Zn(II) ions support S-nitroso-dependent autocleavage of glypican-1 heparan sulfate. J Biol Chem. PMID 12732622
- Pla P et al. (2018) The neural border: Induction, specification and maturation of the territory that generates neural crest cells. Dev Biol. PMID 29852131
- Sakai Y et al. (2014) Testicular sex cord-stromal tumor in a boy with 2q37 deletion syndrome. BMC Med Genomics. PMID 24755370
- Ball AJ et al. (2007) HES6 reverses nuclear reprogramming of insulin-producing cells following cell fusion. Biochem Biophys Res Commun. PMID 17300753
- Shen K et al. (2017) Intersubunit Crosstalk in the Rag GTPase Heterodimer Enables mTORC1 to Respond Rapidly to Amino Acid Availability. Mol Cell. PMID 29056322
- Ohmura-Hoshino M et al. (2006) A novel family of membrane-bound E3 ubiquitin ligases. J Biochem. PMID 16954532
- Lee LS et al. (1977) Human thymidylate kinase. Purification, characterization, and kinetic behavior of the thymidylate kinase derived from chronic myelocytic leukemia. J Biol Chem. PMID 18469
- Hofmann I et al. (2007) The Arl4 family of small G proteins can recruit the cytohesin Arf6 exchange factors to the plasma membrane. Curr Biol. PMID 17398095
- Kalkat M et al. (2013) Placental autophagy regulation by the BOK-MCL1 rheostat. Autophagy. PMID 24113155
- Ku B et al. (2017) Structural and biochemical analysis of atypically low dephosphorylating activity of human dual-specificity phosphatase 28. PLoS One. PMID 29121083
- Cuthbert EJ et al. (2008) Substrate specificities and activities of AZAP family Arf GAPs in vivo. Am J Physiol Cell Physiol. PMID 18003747
- Goll DE et al. (2003) The calpain system. Physiol Rev. PMID 12843408
- Itoh T et al. (2005) Identification of a novel aquaporin, AQP12, expressed in pancreatic acinar cells. Biochem Biophys Res Commun. PMID 15809071
- Schläfli P et al. (2009) The PAS-domain kinase PASKIN: a new sensor in energy homeostasis. Cell Mol Life Sci. PMID 19189049
- Thompson MW et al. (2009) Arginyl aminopeptidase-like 1 (RNPEPL1) is an alternatively processed aminopeptidase with specificity for methionine, glutamine, and citrulline residues. Protein Pept Lett. PMID 19508204
- Chaudhary SK et al. (2019) Insights into product release dynamics through structural analyses of thymidylate kinase. Int J Biol Macromol. PMID 30447376
- Ishibashi K (2009) New members of mammalian aquaporins: AQP10-AQP12. Handb Exp Pharmacol. PMID 19096782
- Toyofuku T et al. (2005) FARP2 triggers signals for Sema3A-mediated axonal repulsion. Nat Neurosci. PMID 16286926
- Xia C et al. (2003) GGAPs, a new family of bifunctional GTP-binding and GTPase-activating proteins. Mol Cell Biol. PMID 12640130
- Spiliotis ET et al. (2005) A mitotic septin scaffold required for Mammalian chromosome congression and segregation. Science. PMID 15774761
- Shu CW et al. (2010) Synthetic substrates for measuring activity of autophagy proteases: autophagins (Atg4). Autophagy. PMID 20818167
- Kohroki J et al. (2005) ASB proteins interact with Cullin5 and Rbx2 to form E3 ubiquitin ligase complexes. FEBS Lett. PMID 16325183
- Doyon Y et al. (2006) ING tumor suppressor proteins are critical regulators of chromatin acetylation required for genome expression and perpetuation. Mol Cell. PMID 16387653
- Tosoni D et al. (2005) TTP specifically regulates the internalization of the transferrin receptor. Cell. PMID 16325581
- Shen K et al. (2018) Ragulator and SLC38A9 activate the Rag GTPases through noncanonical GEF mechanisms. Proc Natl Acad Sci U S A. PMID 30181260
- Stroud DA et al. (2016) Accessory subunits are integral for assembly and function of human mitochondrialcomplex I. Nature. PMID 27626371
- Stucchi R et al. (2018) Regulation of KIF1A-Driven Dense Core Vesicle Transport: Ca2+/CaM Controls DCV Binding and Liprin-α/TANC2 Recruits DCVs to Postsynaptic Sites. Cell Rep. PMID 30021165
- Omi R et al. (2010) Reaction mechanism and molecular basis for selenium/sulfur discrimination of selenocysteine lyase. J Biol Chem. PMID 20164179
- Kumar AS et al. (2004) ILKAP regulates ILK signaling and inhibits anchorage-independent growth. Oncogene. PMID 14990992
- Yamaguchi K et al. (2005) Evidence for mitochondrial localization of a novel human sialidase (NEU4). Biochem J. PMID 15847605
- Wang AH et al. (1999) HDAC4, a human histone deacetylase related to yeast HDA1, is a transcriptional corepressor. Mol Cell Biol. PMID 10523670
- Fitzsimmons TJ et al. (2003) The extracellular domain of receptor activity-modifying protein 1 is sufficient for calcitonin receptor-like receptor function. J Biol Chem. PMID 12574158
- Suriano AR et al. (2005) GCF2/LRRFIP1 represses tumor necrosis factor alpha expression. Mol Cell Biol. PMID 16199883
- Yang Z et al. (2015) ATG4B (Autophagin-1) phosphorylation modulates autophagy. J Biol Chem. PMID 26378241
- Bocharov AV et al. (2001) Characterization of a 95 kDa high affinity human high density lipoprotein-binding protein. Biochemistry. PMID 11284697
- Nerstedt A et al. (2012) Serine/threonine protein kinase 25 (STK25): a novel negative regulator of lipid and glucose metabolism in rodent and human skeletal muscle. Diabetologia. PMID 22391949
- von Thun A et al. (2012) ERK2 drives tumour cell migration in three-dimensional microenvironments by suppressing expression of Rab17 and liprin-β2. J Cell Sci. PMID 22328529
- Bar-Peled L et al. (2012) Ragulator is a GEF for the rag GTPases that signal amino acid levels to mTORC1. Cell. PMID 22980980
- Leung-Hagesteijn C et al. (2001) Modulation of integrin signal transduction by ILKAP, a protein phosphatase 2C associating with the integrin-linked kinase, ILK1. EMBO J. PMID 11331582
- Foltz DR et al. (2009) Centromere-specific assembly of CENP-a nucleosomes is mediated by HJURP. Cell. PMID 19410544
- Tan S et al. (2017) An unexpected N-terminal loop in PD-1 dominates binding by nivolumab. Nat Commun. PMID 28165004
- Eide EJ et al. (2005) Control of mammalian circadian rhythm by CKIepsilon-regulated proteasome-mediated PER2 degradation. Mol Cell Biol. PMID 15767683
- Spiliotis ET et al. (2008) Epithelial polarity requires septin coupling of vesicle transport to polyglutamylated microtubules. J Cell Biol. PMID 18209106
- Nguyen TN et al. (2021) ATG4 family proteins drive phagophore growth independently of the LC3/GABARAP lipidation system. Mol Cell. PMID 33773106
- Preisinger C et al. . PMID 15037601
- Rikiyama T et al. (2003) GCF2: expression and molecular analysis of repression. Biochim Biophys Acta. PMID 14522076
- De Simone G et al. (2018) Human nitrobindin: the first example of an all-β-barrel ferric heme-protein that catalyzes peroxynitrite detoxification. FEBS Open Bio. PMID 30524950
- Taylor DR et al. (2009) Glypican-1 mediates both prion protein lipid raft association and disease isoform formation. PLoS Pathog. PMID 19936054
- Goolsby KM et al. (2003) RNAi-mediated depletion of the 15 KH domain protein, vigilin, induces death of dividing and non-dividing human cells but does not initially inhibit protein synthesis. Nucleic Acids Res. PMID 14500828
- Kuwasako K et al. (2004) Characterization of the human calcitonin gene-related peptide receptor subtypes associated with receptor activity-modifying proteins. Mol Pharmacol. PMID 14722252
- Netter P et al. (2016) A novel Rab27a mutation binds melanophilin, but not Munc13-4, causing immunodeficiency without albinism. J Allergy Clin Immunol. PMID 27016801
- Vuori K et al. (1992) Characterization of the human prolyl 4-hydroxylase tetramer and its multifunctional protein disulfide-isomerase subunit synthesized in a baculovirus expression system. Proc Natl Acad Sci U S A. PMID 1323838
- Lo KY et al. (2011) KIF1A is the primary anterograde motor protein required for the axonal transport of dense-core vesicles in cultured hippocampal neurons. Neurosci Lett. PMID 21256924
- Jääskeläinen M et al. (2010) Regulation of cell death in human fetal and adult ovaries--role of Bok and Bcl-X(L). Mol Cell Endocrinol. PMID 20673843
- Kang HJ et al. (2014) Differential regulation of estrogen receptor α expression in breast cancer cells by metastasis-associated protein 1. Cancer Res. PMID 24413532
- Morris JA et al. (2003) DISC1 (Disrupted-In-Schizophrenia 1) is a centrosome-associated protein that interacts with MAP1A, MIPT3, ATF4/5 and NUDEL: regulation and loss of interaction with mutation. Hum Mol Genet. PMID 12812986
- Kim YM et al. (2012) SH3BP4 is a negative regulator of amino acid-Rag GTPase-mTORC1 signaling. Mol Cell. PMID 22575674
- Balabanian K et al. (2005) The chemokine SDF-1/CXCL12 binds to and signals through the orphan receptor RDC1 in T lymphocytes. J Biol Chem. PMID 16107333
- Brown AE et al. (2007) Targeted suppression of calpain-10 expression impairs insulin-stimulated glucose uptake in cultured primary human skeletal muscle cells. Mol Genet Metab. PMID 17572128
- Li M et al. (2011) Kinetics comparisons of mammalian Atg4 homologues indicate selective preferences toward diverse Atg8 substrates. J Biol Chem. PMID 21177865
- Seo JH et al. (2016) ARD1-mediated Hsp70 acetylation balances stress-induced protein refolding and degradation. Nat Commun. PMID 27708256
- Achouri Y et al. (2004) Identification of a dehydrogenase acting on D-2-hydroxyglutarate. Biochem J. PMID 15070399
- Scherz-Shouval R et al. (2007) Reactive oxygen species are essential for autophagy and specifically regulate the activity of Atg4. EMBO J. PMID 17347651
- Tanida I et al. (2004) HsAtg4B/HsApg4B/autophagin-1 cleaves the carboxyl termini of three human Atg8 homologues and delipidates microtubule-associated protein light chain 3- and GABAA receptor-associated protein-phospholipid conjugates. J Biol Chem. PMID 15187094
- Liefhebber JM et al. (2010) The human collagen beta(1-O)galactosyltransferase, GLT25D1, is a soluble endoplasmic reticulum localized protein. BMC Cell Biol. PMID 20470363
- Delprat B et al. (2002) Downregulation of otospiralin, a novel inner ear protein, causes hair cell degeneration and deafness. J Neurosci. PMID 11880501
- Jeong DG et al. (2014) The family-wide structure and function of human dual-specificity protein phosphatases. Acta Crystallogr D Biol Crystallogr. PMID 24531476
- Voets T et al. (2004) The principle of temperature-dependent gating in cold- and heat-sensitive TRP channels. Nature. PMID 15306801
- Eckhardt K et al. (2007) Male germ cell expression of the PAS domain kinase PASKIN and its novel target eukaryotic translation elongation factor eEF1A1. Cell Physiol Biochem. PMID 17595531
- An R et al. (2006) Regulation by Per-Arnt-Sim (PAS) kinase of pancreatic duodenal homeobox-1 nuclear import in pancreatic beta-cells. Biochem Soc Trans. PMID 17052199
- McLatchie LM et al. (1998) RAMPs regulate the transport and ligand specificity of the calcitonin-receptor-like receptor. Nature. PMID 9620797